Module M8: phosphorelay signal transduction system
Bacillus subtilis subsp. subtilis str. 168, Abasy Atlas

Enriched processes: phosphorelay signal transduction system (GO:0000160, q = 4.4e-02); transport (GO:0006810, q = 2.1e-03)
Method: natural decomposition of the regulatory network into locally independent modules

Genes:
- psiE
- yclH: ABC transporter ATP-binding protein
- yclI: ABC transporter permease
- yclJ: transcriptional regulator
- yfjR: oxidoreductase
- ykcB: mannosyltransferase YkcB
- ykcC: glycosyltransferase YkcC
- yngA: membrane protein
- yngB: UTP--glucose-1-phosphate uridylyltransferase YngB
- yngC: membrane protein
- yrkN: hypothetical protein
- yrkO: hypothetical protein
- yrkP: transcriptional regulator
- yrkQ: sensor histidine kinase
- yycA: mannosyltransferase YycA
